# 11-cis-retinol dehydrogenase / 3alpha-hydroxysteroid dehydrogenase
KEGG ortholog K00061
Symbol: RDH5
EC: 1.1.1.315, 1.1.1.-

Reactions catalysed
- 11-cis-Retinol + NAD+ <=> 11-cis-Retinal + NADH + H+ (R03048)
- 9-cis-Retinol + NAD+ <=> 9-cis-Retinal + NADH + H+ (R08382)
- Androstan-3alpha,17beta-diol + NAD+ <=> Dihydrotestosterone + NADH + H+ (R04330)
- Androsterone + NAD+ <=> 5alpha-Androstane-3,17-dione + NADH + H+ (R02476)

Pathways
- Steroid hormone biosynthesis (map00140)
- Retinol metabolism (map00830)
- Metabolic pathways (map01100)

Diseases
- Familial flecked retina syndrome (H00825)

Functional classification
- Enzymes > 1. Oxidoreductases > 1.1  Acting on the CH-OH group of donors > 1.1.1  With NAD+ or NADP+ as acceptor > 1.1.1.315  11-cis-retinol dehydrogenase

Genes in model organisms
- Homo sapiens (human): RDH5
- Mus musculus (house mouse): Rdh5
- Rattus norvegicus (rat): Rdh5
- Danio rerio (zebrafish): rdh5

References
- Simon A et al. The retinal pigment epithelial-specific 11-cis retinol dehydrogenase belongs to the family of short chain alcohol dehydrogenases. J Biol Chem 270:1107-12 (1995) PMID:7836368
- Liden M et al. Biochemical defects in 11-cis-retinol dehydrogenase mutants associated with fundus albipunctatus. J Biol Chem 276:49251-7 (2001) doi:10.1074/jbc.M107337200
